Diphtheria toxoid (JP19)
KEGG drug D03926

Efficacy:
  Toxoid

Classification:
  Anatomical Therapeutic Chemical (ATC) classification > J ANTIINFECTIVES FOR SYSTEMIC USE > J07 VACCINES > J07A BACTERIAL VACCINES > J07AF Diphtheria vaccines > J07AF01 Diphtheria toxoid
  Drugs listed in the Japanese Pharmacopoeia > Chemicals

Comment:
  Component of Diphtheria and Tetanus Toxoids and Acellular Pertussis Vaccine Adsorbed
  ATC code: J07AF01
  Chemical structure group: DG00671
  Product (mixture): D05257<JP> D05356<JP/US> D10214<US> D12585<JP/US>

Cross-references:
  PubChem: 47205915
